Organism: Mus musculus

Ligands in cell-cell communication lists:
H2-T23 (H-2 class I histocompatibility antigen, D-37 alpha chain): listed by CellChatDB v2; MHC-I signalling; cell-cell contact; PMID 24223577

Receptor: Klrd1+Klrc2